Ankrah2021 - Genome scale metabolic model of Drosophila gut microbe Lactobacillus plantarum (BioModels MODEL2002040006): Pyruvate metabolism
Organism: Lactiplantibacillus plantarum
17 reactions and 32 genes.

1. Malic enzyme (NAD) (ME1), EC 1.1.1.38
   L-Malate + NAD+ => CO2 + NADH + Pyruvate  (cytoplasm)
   Genes: LpDm1_1124

2. D-lactate dehydrogenase (LDH_D), EC 1.1.1.28
   D-Lactate + NAD+ <=> H+ + NADH + Pyruvate  (cytoplasm)
   Genes: LpDm1_0284 or LpDm1_1630 or LpDm1_1631

3. Pyruvate formate lyase (PFL), EC 2.3.1.54
   CoA + Pyruvate <=> Acetyl-CoA + Formate  (cytoplasm)
   Genes: LpDm1_3130 or LpDm1_3131

4. Phosphotransacetylase (PTAr), EC 2.3.1.8
   Acetyl-CoA + Phosphate <=> Acetyl phosphate + CoA  (cytoplasm)
   Genes: LpDm1_0793

5. Acetate kinase (ACKr), EC 2.7.2.1
   Acetate + ATP <=> Acetyl phosphate + ADP  (cytoplasm)
   Genes: LpDm1_2150 or LpDm1_2350 or LpDm1_2229

6. ACTPASE, EC 3.6.1.7
   Acetyl phosphate + H2O => Acetate + H+ + Phosphate  (cytoplasm)
   Genes: LpDm1_0124

7. Acetaldehyde dehydrogenase (acetylating) (ACALD), EC 1.1.1.1, 1.1.1.71, 1.2.1.10
   Acetaldehyde + CoA + NAD+ <=> Acetyl-CoA + H+ + NADH  (cytoplasm)
   Genes: LpDm1_2978 or LpDm1_2131

8. Phosphoenolpyruvate synthase (PPS), EC 2.7.9.2
   ATP + H2O + Pyruvate => AMP + 2 H+ + Phosphoenolpyruvate + Phosphate  (cytoplasm)
   Genes: LpDm1_0161

9. Dihydroxyacetone phosphotransferase (DHAPT), EC 2.7.1.121
   Dihydroxyacetone + Phosphoenolpyruvate => Dihydroxyacetone phosphate + Pyruvate  (cytoplasm)

10. PYROX, EC 1.2.3.3
   H+ + O2 + Phosphate + Pyruvate => Acetyl phosphate + CO2 + Hydrogen peroxide  (cytoplasm)
   Genes: LpDm1_0972 or LpDm1_1648 or LpDm1_0688 or LpDm1_1650 or LpDm1_0970

11. L-lactate dehydrogenase (LDH_L), EC 1.1.1.27
   H+ + NADH + Pyruvate <=> L-Lactate + NAD+  (cytoplasm)
   Genes: LpDm1_3114 or LpDm1_1127 or LpDm1_1694 or LpDm1_1100 or LpDm1_2106 or LpDm1_0503

12. LOXL, EC 1.13.12.4
   L-Lactate + O2 => Hydrogen peroxide + Pyruvate  (cytoplasm)
   Genes: LpDm1_0973

13. LAR, EC 5.1.2.1
   L-Lactate <=> D-Lactate  (cytoplasm)
   Genes: non-geneassociatedreaction

14. LOXD, EC 1.13.12.4
   D-Lactate + O2 => Hydrogen peroxide + Pyruvate  (cytoplasm)
   Genes: LpDm1_2168

15. Alcohol dehydrogenase (glycerol) (ALCD19), EC 1.1.1.1, 1.1.1.71, 1.2.1.10
   Glycerol + NAD+ <=> D-Glyceraldehyde + H+ + NADH  (cytoplasm)
   Genes: LpDm1_2978 or LpDm1_1828 or LpDm1_2848 or LpDm1_2131 or LpDm1_2606

16. Lactaldehyde dehydrogenase (LCADi), EC 1.2.1.22, 1.2.1.21
   H2O + L-Lactaldehyde + NAD+ => 2 H+ + L-Lactate + NADH  (cytoplasm)
   Genes: non-geneassociatedreaction

17. Malolactic enzyme (MALLAC), EC 4.1.1.101
   H+ + L-Malate => CO2 + L-Lactate  (cytoplasm)
   Genes: LpDm1_1716